EC 3.4.21.37, leukocyte elastase (SABIO-RK enzyme)
Other names: lysosomal elastase; neutrophil elastase; polymorphonuclear leukocyte elastase; elastase; elaszym; serine elastase; lysosomal elastase; granulocyte elastase
Class: Hydrolases > Acting on peptide bonds (peptide hydrolases) > Serine endopeptidases

Reactions measured:
- H2O + Succinyl-Ala-Ala-Val-p-nitroanilide <-> 4-Nitroaniline + Succinyl-Ala-Ala-Val
- H2O + N-tert-Butoxycarbonyl-L-alanine p-nitrophenyl ester <-> N-tert-Butoxycarbonyl-L-alanine + Nitrophenol
- H2O + N-Succinyl-Ala-Ala-Ala-p-nitroanilide <-> 4-Nitroaniline + N-Succinyl-Ala-Ala-Ala
- H2O + Succinyl-Ala-Ala-Pro-Val-7-(4-methyl)coumarylamide <-> Succinyl-Ala-Ala-Pro-Val + 7-Amino-4-methylcoumarin
- H2O + Methoxysuccinyl-Ala-Ala-Pro-Val-7-(4-methyl)coumarylamide <-> Methoxysuccinyl-Ala-Ala-Pro-Val + 7-Amino-4-methylcoumarin
- H2O + Methoxysuccinyl-Ala-Ala-Pro-Val-4-nitroanilide <-> 4-Nitroaniline + Methoxysuccinyl-Ala-Ala-Pro-Val
- H2O + Methoxysuccinyl-Lys(2-picolinoyl)-Ala-Pro-Val-4-nitroanilide <-> 4-Nitroaniline + Methoxysuccinyl-Lys(2-picolinoyl)-Ala-Pro-Val